Pathway: hydrogen sulfide biosynthesis
Organism: Xanthomonas campestris pv. campestris (strain B100)

Class: Sulfur metabolism

Sub-pathway: sulfite from sulfate
Step 1 of 3: Sulfate adenylyltransferase subunit 2, gene cysD (xcc-b100_1005), UniProt B0RPG8, EC 2.7.7.4
  sulfate + ATP + H(+) = adenosine 5'-phosphosulfate + diphosphate [RHEA:18133]
  Evidence for the pathway: by sequence model
Step 3 of 3: Phosphoadenosine 5'-phosphosulfate reductase, gene cysH (xcc-b100_1002), UniProt B0RPG5, EC 1.8.4.8
  [thioredoxin]-disulfide + sulfite + adenosine 3',5'-bisphosphate + 2 H(+) = [thioredoxin]-dithiol + 3'-phosphoadenylyl sulfate [RHEA:11724]
  Location: Cytoplasm
  Function: Catalyzes the formation of sulfite from phosphoadenosine 5'-phosphosulfate (PAPS) using thioredoxin as an electron donor.
  Evidence for the pathway: by sequence model

Sub-pathway: hydrogen sulfide from sulfite (NADPH route)
Step 1 of 1: Sulfite reductase [NADPH] hemoprotein beta-component, gene cysI (xcc-b100_1003), UniProt B0RPG6, EC 1.8.1.2
  hydrogen sulfide + 3 NADP(+) + 3 H2O = sulfite + 3 NADPH + 4 H(+) [RHEA:13801]
  Cofactors: siroheme, [4Fe-4S] cluster
  Function: Component of the sulfite reductase complex that catalyzes the 6-electron reduction of sulfite to sulfide. This is one of several activities required for the biosynthesis of L-cysteine from sulfate.
  Evidence for the pathway: by sequence model
